Possible Homo sapiens genes, matched automatically to the figure's text: TNF, IL6, CRP, NFKB1, PTEN, HIF1A, HMGB1, CDX2, LCN2, IGF1R, VDR, ENO2, BAX, PARP1, SOD2, HSP90AA1, IL4, PIK3R1, TGFB1, BRCA1, PDX1, RET, NOS3, MAP2K1, HNF1A, MTOR, IL10, CD34, IAPP, PKLR, FLT1, MAPK1, TNFRSF1A, TGFBR1, HK2, GNAS, NTRK1, TERT, PPARG, SFN, BIRC5, CASP3, NGF, SMAD2, CTNNBIP1, LOX, XIAP, MYC, AIP, CASP9, PI3, PKD2, RAD51, ENO1, CDH1, HLA-E, MTHFR, SERPINA1, AKT1, JAK2, AR, CCKBR, FGF1, IGF1, PKM, ROS1, IGFBP1, IRS1, BRAF, CCKAR, FOXM1, KLK3, ALOX5, GDNF, EPGN, ITGB1, IGFBP3, CCL2, HRAS, CXCL12, NR3C2, MIA, RHOH, SMAD3, HSD11B1, IGF2, JUN, CXCR4, SSPN, ATM, GSTM1, TYMS, KDR, SOD1, PSEN1, APC, CTLA4, SCTR, PSMD1, ABCC1, DNMT1, INSM1, PDAP1, USP4, MCL1, MMP7, PTHLH, PLAUR, CTNNB1, IFNG, GAD1, MUC16, CD55, TF, PSMD9, IL1B, MUC6, BCL2L1, ERBB2, PC, NOTCH1, IL1A, PLAU, CD36, TP53, RB1, PTPRN, ABCC8, NT5E, TPPP, PLAT, GRPR, NOS2, REG3A, NFKBIA, SSTR1, FOS, MUC4, MDM2, VEGFA, POMC, PSCA, MLH1, HFE, SMO, GRP, CDK1, CFTR, CALCA, STAT3, INS, FGFR2, HGF, APEX1, CDK10, HNF4A, CP, LUC7L3, FAS, E2F1, GHRL, KIT, PLK1, BAD, KRT19, SKP2, MUSK, PTGS2, FGF2, OCIAD2, LSM1, SSTR5, DCK, GHSR, MEN1, SRC, HMGA1, BCL10, CD82, ERBB3, RIPK1, KRT7, FGFR1, SMAD7, PDGFRA, MSLN, VIM, RAF1, KRT20, BAK1, ESR1, ATP8A2, DCD, GLI1, MMP14, CDKN1C, CGA, COX10, TIMP2, TGFA, KRAS, SOX9, FASLG, MAPK14, FHIT, XRCC1, COX5A, RRM1, PCNA, LPL, ADCY10, S100A4, PGR, PTPN11, REG1A, MKI67, MST1R, EGFR, CD4, WNT1, CEACAM5, PROM1, DDIT3, TIE1, CDKN1A, EGR1, VIP, CDKN1B, RHOA, HDAC9, CD44, SMAD4, IL2, PDGFRB, SYP, CDK4, BCL2, SPARC, RIT2, IFNA1, CCNA2, FGFR4, RAC1, PTK2, SP1, PRSS1, EGF, ABCG2, AFP, MUC2, STK11, IL2RA, GCG, BDNF, TNFSF10, ABCB1, HMX1, CCL24, CTRC, GCK, GH1, NCAM1, GLP1R, THBS1, MUC1, SLC2A2, BNIP3, CDK2, IL1RN, ICAM1, F2RL1, TFF2, DPYD, BTC, BCL2L11, CCND1, MMRN1, SPINK1, SHH, PIK3CG, CCK, PIK3CA, CASP8, HSPA5

Caption: Network of pancreatic cancer-target genes. Red hexagon represents pancreatic cancer; blue circles represent target genes of pancreatic cancer.
Paper: β-elemene inhibits the generation of peritoneum effusion in pancreatic cancer via suppression of the HIF1A-VEGFA pathway based on network pharmacology. Junqiu Zhu, et al. Oncol Rep. 2019 Dec;42(6):2561-2571. PMC6826333, F2
Pathway figure: Network of pancreatic cancer-target genes
